Class: protein

Ligands:
- ML10 (inhibition; pIC50 9.8; plasmodium falciparum 3d7; PMID 28874661)
- ML10 (pEC50 8.7; plasmodium falciparum 3d7; [3H]-hypoxanthine incorporation; PMID 28874661)
- MMV030084 (inhibition; pIC50 9.4; plasmodium falciparum; PMID 32359426)
- MMV030084 (pIC50 6.7; plasmodium berghei; Luciferase bioluminescence assay to measure sporozoite invasion into HepG2 liver cells (prophylactic activity); PMID 32359426)
- MMV030084 (pIC50 6.8; plasmodium falciparum nf54; Dual Gamete Formation Assay (DGFA): male gamete exflagellation was inhibited in the presence of MMV030084, but not when the compound was washed out prior to gamete formation. Activity against female gametes was not clearly identified; PMID 32359426)
- MMV030084 (pIC50 7.0; plasmodium falciparum 3d7; 72 hour growth inhibition assay; PMID 32359426)
- MMV030084 (pIC50 6.9; plasmodium falciparum dd2; 72 hour growth inhibition assay; PMID 32359426)

Target: Plasmodium falciparum cGMP-dependent protein kinase
Family: Kinases (Plasmodium spp.)